MNXR201043: 3'-phosphate/5'-hydroxy nucleic acid ligase

Reaction: a 3'-end 2',3'-cyclophospho-ribonucleotide-RNA + a 5'-end dephospho-ribonucleoside-RNA + GTP + H2O = GMP + diphosphate + a ribonucleotidyl-ribonucleotide-RNA
Not balanced or not checked.
Compounds:
- a 3'-end 2',3'-cyclophospho-ribonucleotide-RNA (MNXM1090133; rheaG:10464)
- a 5'-end dephospho-ribonucleoside-RNA (MNXM1090787; rheaG:13936)
- GTP (MNXM1103553; chebi:37565), C10H12N5O14P3, charge -4, SMILES NC1=NC2=C(N=CN2[C@@H]2O[C@H](COP(=O)([O-])OP(=O)([O-])OP(=O)([O-])[O-])[C@@H](O)[C@H]2O)C(=O)N1
- H2O (WATER; mnx:WATER), H2O, charge 0, SMILES [H]O[H]
- GMP (MNXM1101285; chebi:58115), C10H12N5O8P, charge -2, SMILES NC1=NC2=C(N=CN2[C@@H]2O[C@H](COP(=O)([O-])[O-])[C@@H](O)[C@H]2O)C(=O)N1
- diphosphate (MNXM11; chebi:33019), HO7P2, charge -3, SMILES [H]OP(=O)([O-])OP(=O)([O-])[O-]
- a ribonucleotidyl-ribonucleotide-RNA (MNXM1563241; rheaG:17355)
EC numbers: 6.5.1.8 (3'-phosphate/5'-hydroxy nucleic acid ligase)

The same reaction in each source database:
- Rhea 68080: a 3'-end 2',3'-cyclophospho-ribonucleotide-RNA + a 5'-end dephospho-ribonucleoside-RNA + GTP + H2O = a ribonucleotidyl-ribonucleotide-RNA + GMP + diphosphate + H(+)
